MNXR183848: reaction in the MetaNetX namespace

Reaction: an oxidized c-type cytochrome (MNXM230) + e(-) (MNXM861) = Cytochromes-C-Reduced (MNXM537)
Not balanced or not checked.

The same reaction in each source database:
- ModelSEED rxn41086: e- + Cytochromes-C-Oxidized = Cytochromes-C-Reduced
